MNXR187059: 23S rRNA (adenine(2503)-C(2))-methyltransferase

Reaction: S-adenosyl-L-homocysteine (MNXM1102167) + 5'-deoxyadenosine (MNXM1103313) + 2 an oxidized [2Fe-2S] ferredoxin (MNXM20146) + 23S-rRNA-2-methyladenine2503 (MNXM728422) + L-methionine (MNXM738804) = 2 S-adenosyl-L-methionine (MNXM1363767) + 2 a reduced [2Fe-2S] ferredoxin (MNXM21524) + adenine2503 in 23S rRNA (MNXM9906)
Mass and charge balanced.
EC numbers: 2.1.1.192 (23S rRNA (adenine(2503)-C(2))-methyltransferase)

The same reaction in each source database:
- ModelSEED rxn46764: 2 S-Adenosyl-L-methionine + 23S-rRNA-adenine-2503 + 2 Reduced-2Fe-2S-Ferredoxins = S-Adenosyl-homocysteine + L-Methionine + 5'-Deoxyadenosine + 23S-rRNA-2-methyladenine2503 + 2 Oxidized-2Fe-2S-Ferredoxins
